Relations of Homo sapiens SLC25A36 in Comparative Toxicogenomics Database, through Pathway Commons
This database curates links between chemicals and genes. Its gene-to-gene pairs are inferred by rule, often only because both genes are linked to the same chemical, so the cited papers may not show a direct effect.

SLC25A36 has its expression controlled by INS [PMID 28628672]; NOG [PMID 27188386].
SLC25A36 is affected by (-)-epigallocatechin 3-gallate [PMID 22079256]; 17beta-estradiol [PMID 23019147]; 3-isobutyl-1-methyl-7H-xanthine [PMID 16997883, 28628672]; 8-Br-cAMP [PMID 16997883]; Arsenic [PMID 25304211]; Copper [PMID 20971185]; Delta(9)-tetrahydrocannabinol [PMID 16597638]; Lactic Acid [PMID 30851411]; Selenium [PMID 19244175]; Vitamin E [PMID 19244175]; acrolein [PMID 32699268]; aflatoxin B1 [PMID 20106945]; alpha-pinene [PMID 32699268]; aristolochic acid A [PMID 33212167]; benzo[a]pyrene [PMID 19770486, 20106945, 21632981, 22228805, 32234424]; benzo[a]pyrene diol epoxide I [PMID 20018196]; beta-naphthoflavone [PMID 32858204]; bisphenol A [PMID 25181051, 29275510, 30903817, 32387340]; bisphenol F [PMID 28628672]; cadmium atom [PMID 35301059]; cobalt dichloride [PMID 19376846]; cyclosporin A [PMID 25562108]; dexamethasone [PMID 16997883, 28628672]; diallyl trisulfide [PMID 34995734]; dicrotophos [PMID 28302478].
SLC25A36 is affected by dorsomorphin [PMID 27188386]; formaldehyde [PMID 20655997]; indometacin [PMID 28628672]; leflunomide [PMID 28988120, 29427785]; menadione [PMID 20044591]; mercury dichloride [PMID 27188386]; methyl methanesulfonate [PMID 23649840]; methylmercury chloride [PMID 28001369]; ozone [PMID 32699268]; paracetamol [PMID 25704631]; perfluorooctane-1-sulfonic acid [PMID 27153767]; potassium chromate [PMID 22079256]; silicon dioxide [PMID 25351596]; sodium arsenite [PMID 28595984, 34032870]; sunitinib [PMID 31533062]; trichostatin A [PMID 26272509, 27188386]; valproic acid [PMID 23179753, 25192806, 25979313, 27188386, 28001369, 29154799]; volatile organic compound [PMID 32699268]; vorinostat [PMID 27188386].